Type: synthetic organic

Targets:
B-Raf proto-oncogene, serine/threonine kinase [BRAF] (inhibitor, inhibition; pIC50 8.0; human; PMID 16260133)
Raf-1 proto-oncogene, serine/threonine kinase [RAF1] (inhibitor, inhibition; pIC50 8.9; human; PMID 18346893)

Ligand: L779450